Gene cluster studied by experiment.
Organism: Bacteroides thetaiotaomicron
Genome: NC_004663.1, 2164759-2186087
Loci: BT_RS08890-BT_RS08945 (BT_1754-BT_1765)
Evidence: enzyme activity assay, qPCR, thin layer chromatography, substrate binding assay
PMID: 28103254+25841008

Genes in order:

BT_RS08890, 1-2763 (-): transcription factor, HTH_AraC,DBD-SUPERFAMILY + 0036286,DBD-SUPERFAMILY + 0035607
BT_RS08895, 3087-4313 (-): toxin-antitoxin system YwqK family antitoxin
BT_RS08900, 4691-5686 (+): IS110 family transposase
BT_RS08905, 5872-6759 (-): signal transduction protein, PfkB
BT_RS08910, 6794-7963 (-): transporter, TC 2.A.1.7.17
BT_RS08915, 8243-10075 (-): CAZyme, GH32
BT_RS08920, 10205-11773 (-): CAZyme, GH32
BT_RS08925, 11792-13177 (-): DUF4960 domain-containing protein
BT_RS08930, 13204-14916 (-): RagB/SusD family nutrient uptake outer membrane protein
BT_RS08935, 14944-18069 (-): transporter, TC 1.B.14.6.1
BT_RS08940, 18369-19241 (+): aldose 1-epimerase family protein
BT_RS08945, 19446-21329 (-): CAZyme, GH32

The entry described above is fructan degradation locus of Bacteroides thetaiotaomicron (PUL0008).